Type: synthetic organic

Targets:
mGlu2 receptor [Grm2] (antagonist; pKi 8.6-8.7; rat; PMID 14975669, 15317467)
mGlu3 receptor [Grm3] (antagonist; pKi 8.3-8.4; rat; PMID 14975669, 15317467)

Ligand: MGS0039